Pathway figure: Schematic representation of the mevalonate pathway in animal cells
Paper: Control of Cholesterol Synthesis through Regulated ER-Associated Degradation of HMG CoA Reductase. Youngah Jo, et al. Crit Rev Biochem Mol Biol. ;45(3):185-198. PMC2937355, F1

Caption: Schematic representation of the mevalonate pathway in animal cells. Statins, competitive inhibitors of HMG CoA reductase, are highlighted in red. The abbreviation “PP” (i.g., isopentyl-PP) designates pyrophosphate.
